MGRN1
Type: protein
Organism: Homo sapiens
Identifier: O60291
Protein name: E3 ubiquitin-protein ligase MGRN1

Curated causal relations that act on it:
UBE2D1 (Ubiquitin-conjugating enzyme E2 D1) up-regulates the activity of MGRN1 by binding.
  Evidence (PMID 17229889; Homo sapiens, HeLa cell): Our in vivo and in vitro ubiquitylation studies demonstrate that the binding of TSG101 to Mahogunin targets the substrate TSG101 for ubiquitylation by Mahogunin E3 ligase in cooperation with its cognate E2 enzyme Ubc5a

Ub:E2 (complex: E2 conjugating enzyme, Ubiquitin) up-regulates the activity of MGRN1 by ubiquitination.
  Evidence (PMID 34199813; Homo sapiens): The ubiquitination process is mediated sequentially by three classes of enzymes consisting of a Ub-activating enzyme E1, a Ub-conjugating enzyme E2, and a Ub ligase E3. Ub is first activated by E1 in an adenosine 5′-triphosphate (ATP)-dependent manner t